The Ubiquitous Uncharacterized 7 TMS Protein-1 (UUP1) Family (TC 9.B.237)

Transporter Classification Database family. Class 9: Incompletely Characterized Transport Systems; subclass 9.B: Putative transport proteins.

The Ubiquitous Uncharacterized 7 TMS Protein-1(UUP1) Family

This family consists of proteins from uncultured bacteria as well as well characterized bacterial and archaeal phyla. They all appear to have a single N-terminal TMS followed by a hydrophilic domain, either short (<50 residues) or long >300 residues, followed by a C-terminal 6 TMS domain, where all 6 TMSs appear to be present together, but in three groups of closely clustering sets of 2 TMSs. Some of these proteins may lack the N-terminal hydrophilic domain, thus having only 6 TMSs. Others have all 7 TMSs N-terminal with a long C-terminal hydrophilic domain. Many of these protein are annotated 'Gonadoliberin III-like protein' implying the presence of eukaryotic homologues.